GW280264X
organism not stated, Comparative Toxicogenomics Database, MeSH C492546

GW280264X results in decreased activity of protein:
- ADAM10, ADAM17 (PMID 19875451)
